Relations of Homo sapiens MIR5100 in Comparative Toxicogenomics Database, through Pathway Commons

MIR5100 is affected by Licochalcone B [PMID 33647349]; hydroquinone [PMID 28733890]; sodium arsenite [PMID 29207610].